MNXR144442: dopamine beta-monooxygenase

Reaction: L-dehydroascorbic acid + phenylethanolamine + H2O = H(+) + 2-phenylethylamine + L-ascorbate + O2
Mass and charge balanced.
EC numbers: 1.14.17.1 (dopamine beta-monooxygenase)

The same reaction in each source database:
- SABIO-RK 6932: O2 + L-Ascorbate + 2-Phenylethylamine = H2O + Phenylethanolamine + Dehydroascorbate
